hsa-miR-591
Homo sapiens, miRTarBase

Content: experimentally tested microRNA to target interactions; genes are those of the organism named

Repressed targets with strong evidence (1):
- ZEB1 (zinc finger E-box binding homeobox 1): Luciferase reporter assay, Western blot, Microarray (site UCCUUGUUACAUCAUGGUCA, UCCUUGUUGUGCUGCAAGUA); PMID 23807165

Weak evidence from HITS-CLIP, PMID 23313552 (3):
- FOLR1 (folate receptor alpha)
- RREB1 (ras responsive element binding protein 1)
- CNKSR3 (CNKSR family member 3)

Weak evidence from HITS-CLIP, PMID 23824327 (4):
PALM2AKAP2, TMEM59, TRIM10, WNT9A

Weak evidence from Microarray, PMID 23807165 (5):
DNAAF6, MOXD1, PGGT1B, RANBP9, SPARC

Weak evidence from PAR-CLIP, PMID 20371350 (4):
- CHMP4B (charged multivesicular body protein 4B)
- GALNT8 (polypeptide N-acetylgalactosaminyltransferase 8)
- IL36R (interleukin 36 receptor)
- RDH11 (retinol dehydrogenase 11)

Weak evidence from PAR-CLIP, PMID 21572407 (5):
NDUFA6, NDUFB5, PAWR, PRR14L, RHOC

Weak evidence from PAR-CLIP, PMID 22012620 (5):
ZMAT3, HERC6, AASS, TAF1D, EXOC8

Weak evidence from PAR-CLIP, PMID 22100165 (5):
ASTN2 CUL3 KATNAL1 KLHL23 ZFYVE9

Weak evidence from PAR-CLIP, PMID 23446348 (2):
SLC39A10, SCUBE3

Weak evidence from PAR-CLIP, PMID 23592263 (1):
RIMOC1

Weak evidence from PAR-CLIP, PMID 26701625 (6):
- BSN (bassoon presynaptic cytomatrix protein)
- SIN3A (SIN3 transcription regulator family member A)
- HMGA2 (high mobility group AT-hook 2)
- ADD1 (adducin 1)
- RELA (RELA proto-oncogene, NF-kB subunit)
- PELP1 (proline, glutamate and leucine rich protein 1)

Weak evidence from PAR-CLIP, PMID 27292025 (2):
WASHC2C, RNF126
